Organism: Homo sapiens
Source: CollecTRI2
Regulator class: candidate transcription cofactor
Content: signed links from curated resources and from text mining of abstracts (ExTRI2); counts in brackets are statements of an increase or a decrease

Activated targets (3):
- CDKN1A (cyclin dependent kinase inhibitor 1A): ExTRI2; PMID 15136035, 23811403
- MEF2D (myocyte enhancer factor 2D): ExTRI2; PMID 23811403
- MYOG (myogenin): ExTRI2; PMID 23811403

Repressed targets (2):
- GSK3B (glycogen synthase kinase 3 beta): ExTRI2; PMID 24434510
- FBXO32 (F-box protein 32): ExTRI2; PMID 23811403

Targets with no sign in the literature, given a positive sign by the database's default rules (8):
- MYL2 (myosin light chain 2): ExTRI2; PMID 11453652
- NKX2-5 (NK2 homeobox 5): ExTRI2; PMID 22016770
- INS (insulin): ExTRI2; PMID 22016770
- TNNI1 (troponin I1, slow skeletal type): ExTRI2; PMID 23811403
- TP53 (tumor protein p53): ExTRI2; PMID 22016770
- TNNI2 (troponin I2, fast skeletal type): ExTRI2; PMID 23811403
- TGFB1 (transforming growth factor beta 1): ExTRI2; PMID 22016770
- MDM2 (MDM2 proto-oncogene): ExTRI2; PMID 23811403

Regulator: ANKRD2 (ankyrin repeat domain 2)
